MNXR104525: Omega-6 desaturase (18:2(9Z,12Z)/16:0) (SQDG)

Reaction: Sulfoquinovosyldiacylglycerol (1-(9Z)-octadecenoyl,2-hexadecanoyl, 18:1(9Z)/16:0) (MNXM146234) + an oxidized ferredoxin [iron-sulfur] cluster (MNXM178) + O2 (MNXM735438) + 4 NADPH (MNXM738702) = Sulfoquinovosyldiacylglycerol (1-(9Z,12Z)-octadecadienoyl,2-hexadecanoyl, 18:2(9Z,12Z)/16:0) (MNXM146625) + a reduced ferredoxin [iron-sulfur] cluster (MNXM169) + 4 NADP(+) (MNXM5) + 2 H2O (WATER)
Not balanced or not checked.
Compounds:
- Sulfoquinovosyldiacylglycerol (1-(9Z)-octadecenoyl,2-hexadecanoyl, 18:1(9Z)/16:0) (MNXM146234; biggM:sqdg1819Z160)
- an oxidized ferredoxin [iron-sulfur] cluster (MNXM178; metacycM:Oxidized-ferredoxins), Fe2S2*8, charge 2, SMILES [*][*][Fe+3]1([*][*])[S-2][Fe+3]([*][*])([*][*])[S-2]1
- O2 (MNXM735438; chebi:15379), O2, charge 0, SMILES O=O
- NADPH (MNXM738702; chebi:57783), C21H26N7O17P3, charge -4, SMILES NC(=O)C1=CN([C@@H]2O[C@H](COP(=O)([O-])OP(=O)([O-])OC[C@H]3O[C@@H](N4C=NC5=C4N=CN=C5N)[C@H](OP(=O)([O-])[O-])[C@@H]3O)[C@@H](O)[C@H]2O)C=CC1
- Sulfoquinovosyldiacylglycerol (1-(9Z,12Z)-octadecadienoyl,2-hexadecanoyl, 18:2(9Z,12Z)/16:0) (MNXM146625; biggM:sqdg1829Z12Z160)
- a reduced ferredoxin [iron-sulfur] cluster (MNXM169; metacycM:Reduced-ferredoxins), Fe2S2*8, charge 1, SMILES [*][*][Fe+2]1([*][*])[S-2][Fe+3]([*][*])([*][*])[S-2]1
- NADP(+) (MNXM5; chebi:58349), C21H25N7O17P3, charge -3, SMILES NC(=O)C1=CC=C[N+]([C@@H]2O[C@H](COP(=O)([O-])OP(=O)([O-])OC[C@H]3O[C@@H](N4C=NC5=C4N=CN=C5N)[C@H](OP(=O)([O-])[O-])[C@@H]3O)[C@@H](O)[C@H]2O)=C1
- H2O (WATER; mnx:WATER), H2O, charge 0, SMILES [H]O[H]

The same reaction in each source database:
- BiGG SQDGW6DS1829Z12Z160 (Omega-6 desaturase (18:2(9Z,12Z)/16:0) (SQDG)): Reduced ferredoxin + 2 H2O H2O + 4 Nicotinamide adenine dinucleotide phosphate + Sulfoquinovosyldiacylglycerol (1-(9Z,12Z)-octadecadienoyl,2-hexadecanoyl, 18:2(9Z,12Z)/16:0) = Oxidized ferredoxin + 4 Nicotinamide adenine dinucleotide phosphate - reduced + O2 O2 + Sulfoquinovosyldiacylglycerol (1-(9Z)-octadecenoyl,2-hexadecanoyl, 18:1(9Z)/16:0)
- ModelSEED rxn35092 (omega-6 desaturase (18:2(9Z,12Z)/16:0) (SQDG); R_SQDGW6DS1829Z12Z160): 4 NADPH + O2 + Oxidizedferredoxin + Sulfoquinovosyldiacylglycerol (1-(9Z)-octadecenoyl,2-hexadecanoyl, 18:1(9Z)/16:0) = 2 H2O + 4 NADP + Reducedferredoxin + Sulfoquinovosyldiacylglycerol (1-(9Z,12Z)-octadecadienoyl,2-hexadecanoyl, 18:2(9Z,12Z)/16:0)
